Participants:
- (1R,2R)-1,2-dihydronaphthalene-1,2-diol: CHEBI:38140; formula C10H10O2, charge 0; SMILES O[C@@H]1C=Cc2ccccc2[C@H]1O
- NADP(+) [NADP(3−)]: CHEBI:58349; formula C21H25N7O17P3, charge -3; SMILES NC(=O)c1ccc[n+]([C@@H]2O[C@H](COP(=O)([O-])OP(=O)([O-])OC[C@H]3O[C@@H](n4cnc5c(N)ncnc54)[C@H](OP(=O)([O-])[O-])[C@@H]3O)[C@@H](O)[C@H]2O)c1
- naphthalene-1,2-diol: CHEBI:17435; formula C10H8O2, charge 0; SMILES Oc1ccc2ccccc2c1O
- NADPH [NADPH(4−)]: CHEBI:57783; formula C21H26N7O17P3, charge -4; SMILES NC(=O)C1=CN([C@@H]2O[C@H](COP(=O)([O-])OP(=O)([O-])OC[C@H]3O[C@@H](n4cnc5c(N)ncnc54)[C@H](OP(=O)([O-])[O-])[C@@H]3O)[C@@H](O)[C@H]2O)C=CC1
- H(+) [hydron]: CHEBI:15378; formula H, charge 1; SMILES [H+]
Reaction SMILES (left to right): O[C@@H]1C=CC2=CC=CC=C2[C@H]1O.NC(=O)C1=CC=C[N+]([C@@H]2O[C@H](COP(=O)([O-])OP(=O)([O-])OC[C@H]3O[C@@H](N4C=NC5=C4N=CN=C5N)[C@H](OP(=O)([O-])[O-])[C@@H]3O)[C@@H](O)[C@H]2O)=C1>>OC1=C(O)C2=CC=CC=C2C=C1.NC(=O)C1=CN([C@@H]2O[C@H](COP(=O)([O-])OP(=O)([O-])OC[C@H]3O[C@@H](N4C=NC5=C4N=CN=C5N)[C@H](OP(=O)([O-])[O-])[C@@H]3O)[C@@H](O)[C@H]2O)C=CC1.[H+]
Status: approved, chemically balanced.

Literature: PMID:7766669

These participants make up RHEA:65224: (1R,2R)-1,2-dihydronaphthalene-1,2-diol + NADP(+) = naphthalene-1,2-diol + NADPH + H(+)
